yggE
Escherichia coli K-12 MG1655, RegulonDB 14.5

Location: 3067340-3068080, reverse strand
Promoter sequences: the transcription start is the capital letter

Genes in order:
1. yggE (b2922): DUF541 domain-containing protein YggE

Transcription units:
- yggE, from promoter yggEp1 (sigma38), start -46 from yggE, sequence ccttgttcagttaggcgctatctgatggaaaaataaaacagaggcgctaagcttgcctccAgaggtcctgaattttgggca. Unrated evidence.
- yggE, from promoter yggEp2 (sigma38), start -105 from yggE, sequence atgtgttatgtggtttattgccttgcagctggcgagagacggtattgctcatgcacaagcCttgttcagttaggcgctatc. Unrated evidence.
